# polyketide synthase 17
KEGG ortholog K12439
Symbol: pks17

[Genes in model organisms]
Mycobacterium tuberculosis H37Rv: pks17
